Organism: Caulobacter vibrioides (strain ATCC 19089 / CIP 103742 / CB 15) (Caulobacter crescentus)

Member: Protein usg, gene usg (CC_3546), UniProt P12288
  Function: Probably necessary for the cotranslation of trpF. It may also function as a subunit or stabilizer of phosphoribosylanthranilate isomerase (trpF).

Sub-pathway: L-tryptophan from chorismate
Step 2 of 5: Anthranilate phosphoribosyltransferase, gene trpD (CC_1898), UniProt Q9A728, EC 2.4.2.18
  N-(5-phospho-beta-D-ribosyl)anthranilate + diphosphate = 5-phospho-alpha-D-ribose 1-diphosphate + anthranilate [RHEA:11768]
  Cofactors: Mg(2+)
  Function: Catalyzes the transfer of the phosphoribosyl group of 5-phosphorylribose-1-pyrophosphate (PRPP) to anthranilate to yield N-(5'-phosphoribosyl)-anthranilate (PRA).
  Evidence for the pathway: by sequence model
Step 3 of 5: N-(5'-phosphoribosyl)anthranilate isomerase, gene trpF (CC_3545), UniProt P12289, EC 5.3.1.24
  N-(5-phospho-beta-D-ribosyl)anthranilate = 1-(2-carboxyphenylamino)-1-deoxy-D-ribulose 5-phosphate [RHEA:21540]
Step 4 of 5: Indole-3-glycerol phosphate synthase, gene trpC (CC_1899), UniProt Q9A727, EC 4.1.1.48
  1-(2-carboxyphenylamino)-1-deoxy-D-ribulose 5-phosphate + H(+) = (1S,2R)-1-C-(indol-3-yl)glycerol 3-phosphate + CO2 + H2O [RHEA:23476]
  Evidence for the pathway: by sequence model
Step 5 of 5: Tryptophan synthase alpha chain, gene trpA (CC_3543), UniProt P12291, EC 4.2.1.20
  (1S,2R)-1-C-(indol-3-yl)glycerol 3-phosphate + L-serine = D-glyceraldehyde 3-phosphate + L-tryptophan + H2O [RHEA:10532]
  Evidence for the pathway: by sequence model
Step 5 of 5: Tryptophan synthase beta chain, gene trpB (CC_3544), UniProt P12290, EC 4.2.1.20
  (1S,2R)-1-C-(indol-3-yl)glycerol 3-phosphate + L-serine = D-glyceraldehyde 3-phosphate + L-tryptophan + H2O [RHEA:10532]
  Cofactors: pyridoxal 5'-phosphate

Pathway: L-tryptophan biosynthesis (amino-acid biosynthesis) in Caulobacter vibrioides (strain ATCC 19089 / CIP 103742 / CB 15) (Caulobacter crescentus).
